Organism: Rhodopseudomonas palustris (strain BisA53)

Sub-pathway: 1-deoxy-D-xylulose 5-phosphate from D-glyceraldehyde 3-phosphate and pyruvate
Step 1 of 1: 1-deoxy-D-xylulose-5-phosphate synthase, gene dxs (RPE_1067), UniProt Q07SR3, EC 2.2.1.7
  D-glyceraldehyde 3-phosphate + pyruvate + H(+) = 1-deoxy-D-xylulose 5-phosphate + CO2 [RHEA:12605]
  Cofactors: Mg(2+), thiamine diphosphate
  Function: Catalyzes the acyloin condensation reaction between C atoms 2 and 3 of pyruvate and glyceraldehyde 3-phosphate to yield 1-deoxy-D-xylulose-5-phosphate (DXP).
  Evidence for the pathway: by sequence model

Pathway: 1-deoxy-D-xylulose 5-phosphate biosynthesis (metabolic intermediate biosynthesis) in Rhodopseudomonas palustris (strain BisA53).
